# AV412
Type: chemical
Organism: Homo sapiens
Identifier: CID:11700696

Targets:
1. AV412 (chemical) down-regulates EGFR by chemical inhibition. Other
2. AV412 (chemical) down-regulates ERBB2 by chemical inhibition. Other